# MET31 regulon (part 2 of 2)

Organism: Saccharomyces cerevisiae S288c
Source: YEASTRACT+
Targets: 5109 genes: 184 with DNA binding evidence, 5065 with expression evidence, 140 with both
Sign: positive means that the factor raises the gene's expression

YOL153C, FRE7, SPT20, RIB4, CDC33, RTC1, MED7, GAS4, RPL25, MDH2, RRI2, MSN1, PAP2, PTH4, SKM1, MDY2, SHR5, YOL106W, WSC3, NDJ1, ITR2, COQ3, HMI1, HAL9, PHM7,
ATG19, ATP19, YOL075C, DSC2, THP1, SDH5, NUF2, RIB2, INP54, MET22, CRT10, MAM3, GPD2, ARG1, YOL057W, GPM3, AIM39, DDR2, SPE2, GAL11, RRT8, LDS2, PSK2, NTG2, NGL1,
RPS15, PRE6, SMC5, MSE1, OPI10, MIM1, LAG2, IFM1, TOS7, ESC8, HRD1, HTZ1, MDM12, RPB11, SIN3, PFA4, PHO80, SLG1, YOR013W, YOR015W, PET127, ROD1, YOR019W, HSP10, SFM1,
DDL1, HST3, BUB3, DFG16, CRS5, EXO1, AKR2, SHE4, CYC2, YOR041C, TOM6, DBP5, STD1, RAT1, RSB1, YOR050C, TMC1, YOR053W, VHS3, SGT1, ASE1, CKA2, YOR062C, YNG1, ALG8,
GYP1, CDC21, UFE1, DIA2, TGL5, LPX1, ECM3, CMR2, KTR1, OST2, CEX1, AZF1, RTC5, GCY1, PFY1, CAT5, IRC14, IDH2, SIA1, RUP1, SFL1, LSC1, THI80, ELG1, SMP3,
ATG40, NFI1, PET123, PNS1, YRR1, GLN4, YRM1, HEM15, GAC1, LAS17, GSP2, YOR186W, TUF1, MSB1, IES4, ULS1, MCA1, YOR199W, MGM1, STE13, RCN2, MCT1, DSC3, HER1, DGA1,
SRL1, YOR248W, APC5, CLP1, TUM1, CDC31, GCD1, RBL2, HRK1, YOR268C, FSF1, TPO4, RIM20, RFM1, HUA2, RDL1, RDL2, MPD1, YOR289W, SNF2, YOR292C, YOR300W, YOR302W, DGK1, SPS4,
COT1, PMT3, SCD5, UBC11, TYE7, REV1, PUT4, CIN1, MEK1, TFB6, GDS1, PRE10, YOR365C, YOR366W, SCP1, GPB1, NDD1, ALD4, FIT3, FRE5, PHR1, FEX1, YOR392W, PAU21, YRF1-7,
PAU22, HSP32, SAM3, ATP15, MDL2, YPL264C, KEL3, FUM1, YPL261C, APM1, THI21, VIK1, YAH1, YPL251W, ATG41, GYP5, HUT1, SRP68, IQG1, CIN2, HSP82, YAR1, ENV7, VMA11, NSL1,
SSO1, FAS2, USV1, YPL229W, MMT2, GRE1, FMP40, PCL8, YPL216W, CBP3, THI6, RKM1, PGC1, HRR25, TPK2, YIG1, CSM4, RPL7B, OXR1, APL5, RSA1, NAB3, GUP2, UIP4, MRN1,
RTC6, YPL182C, PPQ1, CUP9, SPT14, NIP100, COX10, DAP1, MEX67, MRX4, MLH3, SVS1, AIM44, PRM4, RRD2, YPL150W, ATG5, PPT2, RPL33A, UME1, ISU1, ODC1, RPL5, TAF14, HHO1,
RNY1, MRP51, HOS3, YPL114W, CQD1, YPL108W, SYH1, MSD1, FMP30, ATG21, INA17, EEB1, RLM1, YDC1, SEC16, YPL080C, GPI2, GCR1, YPL068C, HTC1, RGL1, VPS28, CWC27, TIM50, YPL062W,
ALD6, PDR12, SUR1, LCL1, DIG1, MRX11, YPL039W, MET31, EGD1, SUV3, ERG10, RMI1, ULP1, VTC3, IRC15, SWI1, HST2, CIP1, CHL1, TFC8, NCR1, AEP3, SNF8, PDH1, YPR002C-A,
AIM45, HAL1, ICL2, MRX21, YPR012W, YPR015C, RLF2, AGC1, SDD4, CCL1, ATH1, YOP1, CSR2, HTS1, GLN1, IRC16, YPR039W, TIF5, PUF2, RPL43A, MSF1, TAH18, ATG11, MAK3, NHP6A,
TFB4, YPR059C, JID1, ROX1, UBA3, TKL1, YPR077C, MRL1, GRS2, DIB1, MDM36, ASA1, YPR090W, NVJ2, YPR092W, ASR1, RDS3, SYT1, YPR096C, FHL1, ISR1, YTH1, RGC1, HOB2, CLB5,
THI22, AXL1, CTR1, YPR127W, ANT1, YPR130C, TOM5, MEP3, LOA1, KAR3, YPR147C, NCE102, YPR150W, SUE1, MAY24, NCA2, CUR1, KRE6, GPH1, ORC4, MMS1, RHO1, MRP2, JIP5, BSP1,
YPR172W, DPB2, PRP4, SEC23, SMX3, DPM1, GDB1, ATG13, QCR2, OPT2, YPR195C, YPR197C, SGE1, BDH2, GPB2, AIM2, GEM1, SPC72, YAL045C, PTA1, CLN3, MTW1, FUN19, PRP45, SNC1,
MYO4, FRT2, DRS2, PMT2, FUN26, CCR4, SYN8, CYS3, FUN14, SSA1, VPS8, TFC3, RFA1, KIN3, CDC15, PAU7, DFP2, YAR030C, MST28, YAT1, YAR047C, YAR062W, YAR068W, YAR070C, PHO11,
YBL113C, YBL109W, YBL108W, YBL107W-A, SEA4, ECM21, BNA4, ROX3, RPL32, SCS22, MAP2, AVT5, RPL23A, HOI1, BOI1, CDC27, YBL083C, NUP170, ATG8, ILS1, RPS8A, SEF1, PRX1, KIP1, IAI11,
PIN4, SEC17, EDE1, YBL044W, ECM13, APL3, POL12, STU1, RIB1, LSM2, MCM2, PIM1, RFT1, APN2, PEP1, FUS3, ACH1, SCT1, SLA1, PDR3, HTB2, GPI18, FLR1, MNN2, FUR4,
POA1, ETR1, YBR027C, YPK3, RKM3, RPL4A, PDX3, CSG2, SCO1, CHS2, CST26, QDR3, FMP23, RFS1, AKL1, CNM1, TIP1, ALG14, YBR071W, HSP26, RDH54, SLM4, RPG1, SPT7, UBC4,
TEC1, POL30, TOK1, SRS2, GWT1, DPB11, TAX4, IML2, ARP4, JEM1, YJL070C, YJL068C, MPM1, DLS1, YJL064W, LAS21, YHC3, IKS1, ZAP1, LOG1, PEP8, TDH1, IRC8, UBX6, SDH9,
GYP6, MHP1, IRC18, TAD2, MAD2, VPS53, NFT1, YLL017W, FDH2, YPR204W, YDR034C-C, YDR098C-A, YDR170W-A, YDR210C-C, YDR261C-C, YDR316W-A, YDR365W-B, YDR365W-A, YEL076C, YEL076C-A, YER159C-A, YGR038C-A, YAR010C, YGR027W-A, YGR109W-B,
YGR109W-A, YIL082W-A, YJR028W, YJR026W, YLR157C-A, YLR227W-A, YLR256W-A, YLR410W-A, YMR045C, GIP2, YNL284C-A, YNL054W-A, YOL103W-A, YOR142W-B, YOR142W-A, YOR192C-A, YOR343W-A, YPL257W-A, YPR137C-A, YPR158C-C, YPR158W-A, YBL005W-A, YBR012W-A, YBL101W-A, AAP1,
YDR210C-D, YDR210W-B, YDR261W-A, YFL002W-B, YGR161W-B, YML045W-A, YMR046C, YOR192C-B

Microarray analysis - wt vs TF mutant (indirect evidence; Moxley 2009, PMID 19346491). Strain BY4741. Condition: YNB media. Genes negatively regulated (2424):
SEO1, YAL065C, YAL064W-B, YAL064W, RXT2, YBR099C, YMC2, YSA1, TKL2, TEF2, MUD1, GRS1, SHE3, CCZ1, HSL7, YBR134W, YBR137W, YBR138C, BMT2, MAK5, SUP45, YBR144C, MRPS9, RPB5, IFA38,
CDC28, ARL1, PEX32, NPL4, SEC66, YBR174C, SWD3, FZO1, RPS6B, GDT1, YBR190W, RPL21A, RIM2, MED8, YBR197C, BEM1, DER1, MCM7, COS111, DUR12, ATG12, YBR220C, TDP1, YBR225W, YBR226C,
SWC5, ARC40, VHC1, ABD1, AAG1, THI2, YBR242W, GPX2, ENP1, HIS7, MRPS5, DUT1, SRB6, MTC4, POP4, TAE1, EFM2, UBX7, YBR277C, DPB3, PAF1, SSH1, HAB1, APM3, BSD2,
YBR292C, SUL1, GEX1, HMLALPHA2, HMLALPHA1, MRC1, KRR1, PRD1, SPB1, KTA1, POF1, YCL046W, YCL041C, GID7, ATG22, GFD2, STE50, RRP7, BIK1, RNQ1, KCC4, LEU2, DCC1, GBP2, SGF29,
CWH36, PGS1, MRPL32, YCP4, YCR006C, YCR013C, CTO1, RBP95, PET18, HTL1, YCR022C, YCR025C, NPP1, RPS14A, BPH1, SNT1, ELO2, RRP43, MATALPHA2, TAF2, IMG1, BUD23, ARE1, ACL1, PWP2,
YIH1, YCR064C, BUD31, RSA4, SSK22, TRX3, YCR087W, MSH3, CDC50, OCA4, HMRA2, GIT1, EMA35, YCR102C, ADH7, RDS1, AAD4, YDL242W, LRG1, PHO13, YPD1, HO, SHS1, YDL221W, YDL218W,
RRI1, PRR2, NOP6, GLE1, HEM3, MRPL11, TRM8, YDL196W, ARF1, UFD2, YDL187C, MRX19, PCL9, YDL177C, GID12, GLT1, UGX2, ENT1, YDL158C, CLB3, SAS10, NOP14, RPN5, LDB17, YDL144C,
BPL1, RPL35B, PPH21, SRF1, CDC53, PCL2, SNA4, UBP1, EXP1, YFH1, HEM25, YDL114W, RRP42, YDL109C, KIN28, MSS2, PHO2, NSE4, QRI7, QRI1, POL3, SNU23, RPN6, PMT1, SRP14,
NUR1, NDE2, RPS16B, RPL13A, RPP1A, MRK1, MDH3, RXT3, RPL31A, AHK1, YDL071C, BDF2, PEX19, SYO1, RPS29B, TSR1, RAD59, MBP1, PSA1, PBP4, LHP1, KNH1, FAD1, MTF2, PRP11,
SIR2, NAT1, PRM7, YDL038C, DBP10, ARP2, DIA3, SLX5, GRX6, RPT2, PTC1, MCD1, NHP10, NTH1, YRB1, RAD57, YDR008C, GAL3, PSF1, GCV1, DAS2, FAL1, SES1, FYV1, RPS11A,
NSI1, VPS54, YDR029W, RAD28, MIX14, ARO3, EHD3, KRS1, RSM10, NRG1, RPC11, BAP3, VMS1, DBF4, CDC34, EMC10, YOS9, UBC5, MAK21, YDR061W, LCB2, RRG1, OCA6, DOS2, DOA4,
PAA1, PPH3, RAD55, PET100, VPS41, SSS1, RRP1, SLU7, ILT1, UBC13, MSH6, GRX3, ARX1, STE5, SPO71, TMS1, TMN2, YDR109C, FOB1, ALT2, YDR112W, TMA64, TRM1, DPB4, INO2,
YDR124W, ECM18, SWF1, ARO1, MTC5, FIN1, RGP1, TAF12, SWI5, YDR149C, CTH1, GIR2, YDR157W, HOM2, SSY1, ACL4, NBP2, CWC15, SEC1, TRM82, SEC5, TAF10, CDC37, SUP35, ARG82,
HMO1, RSM24, NGG1, CSN9, SCC2, SAS4, PLP1, ATC1, SND1, RVB1, NUP42, YDR193W, MSS116, REF2, CAB5, CBS2, SPC19, YDR203W, COQ4, MSS4, CPP2, ADR1, RAD9, MFB1, YDR220C,
GTB1, CRF1, HTA1, IVY1, HEM1, MRPL7, SEC26, MNN10, YDR248C, BTT1, MET32, RKM4, YAP6, SWM1, DIN7, AKR1, PEX10, HEL2, MSW1, YDR271C, GLO2, MTH1, YDR278C, PHM6, MRX10,
ZIP1, INM2, RTT103, DPL1, MHR1, BFR2, PRO1, GPI11, SRB7, PIB1, OMS1, MCM21, ASP1, UTP4, GPI8, RQC1, SWR1, FCF1, YDR340W, HXT7, HXT6, HXT3, SVF1, MRP1, PAL1,
TRR1, YDR355C, SPC110, EAF1, ESC2, SEM1, CDC40, ESF1, XRS2, VPS74, BCS1, ARO10, YRA1, RPP2B, NKP1, ATO3, SAC7, UBA2, SHE9, YDR396W, UTP5, HPT1, DIT1, RRP17, ERD1,
YDR415C, YDR417C, RAD30, RPN9, NPL3, DOT1, YDR445C, RPS17B, ADA2, UTP6, PPN1, GUK1, PFA5, STP1, RMT2, SDC1, UGO1, SNF1, SNM1, CWC21, VPS72, PAC11, YDR491C, IZH1, RSM28,
VPS3, PUF6, ITR1, SEC20, LCD1, RPL37B, PLM2, GIN4, YDR514C, URC2, YDR521W, SPS1, CAB1, KRE28, STL1, IRC4, YEL075C, YEL073C, RMD6, DLD3, DSF1, HXT13, YEL068C, YEL067C, SIT1,
HHY1, HAT2, VMA8, TCA17, GLY1, YEL045C, IES6, GDA1, YEF1, RAD23, BUD16, YEL028W, VMA3, YEL025C, GEA2, URA3, PXP1, MMS21, EAF5, EDC3, YEL010W, YEL008W, YEA6, YEA4, GIM4,
NOP16, YND1, NUG1, TMA20, PRE1, BIM1, SPC25, YAT2, SMB1, CHZ1, YPT31, YER034W, ARB1, KRE29, SAH1, ERG28, MEI4, ACA1, SAP1, CAJ1, TPA1, HOM3, FCY2, RPL34A, PET117,
FCY21, FCY22, GPP2, THO1, ICL1, ALD5, RPS24A, UTP7, YER084W, ILV1, YER091C-A, IES5, AIM11, RAD51, YER097W, UBP9, AST2, RTT105, NUP157, GLE2, FLO8, KAP123, LSM4, SPR6, SLX8,
RPL23B, YER119C-A, GLO3, YCK3, RSP5, NSA2, LCP5, GLC7, YER134C, YER135C, GDI1, YER137C, EMP65, FTR1, LSM5, SCC4, SPT15, PEA2, MYG1, BUR6, SPT2, RAD4, CCA1, RPH1, ADK2,
RAD24, GRX4, TMT1, ECM32, BMH1, PUG1, YER186C, YER187W, YER188W, YER189W, YFL067W, YFL066C, YFL065C, YFL064C, DDI3, SNO3, AAD16, AGP3, AQY3, DAK2, SWP82, FMP32, OTU1, YPT1, RPL22B,
YFL032W, CAK1, CAF16, BUD27, FRS2, LPD1, IES1, YFL012W, AUA1, CDC4, SMC1, BLM10, SEC4, MSH4, SPB4, LOC1, RPN11, SAD1, YFH7, MIC19, CMK1, GSY1, AIP5, CSS2, PES4,
LSB3, HIS2, PTR3, MET10, RPL2A, RPL29, PHO4, YFR035C, CDC26, RSC8, ERJ5, BNA6, RPN12, YFR054C, IRC7, ADH4, ZRT1, FZF1, RTG2, RTF1, SEC15, TAN1, YGL230C, SAP4, SHE10,
VID30, VRG4, MDM34, YGL217C, CLG1, VAM7, NCS6, YPT32, CHC1, KEX1, ARO8, IME4, COX13, RPS26A, TPN1, ATG1, TOS3, YGL176C, XRN1, ROK1, YGL165C, AIM14, YGL159W, AMS1, CDC43,
INO80, YGL149W, RPL9A, TIP20, ROG1, FLC3, RPL1B, ITC1, SNT2, CWC23, SOH1, SCS3, MET13, RPS2, PRP43, COQ8, ARO5, TAF6, NSA1, YGL109W, MLC1, LSG1, USE1, VPS45, MF(ALPHA)2,
LCL3, MIY3, YGL081W, DBP3, HNM1, MPS2, YGL072C, AFT1, PYC1, RAD6, OLE1, ERV14, PRM8, YGL052W, TYW3, TIF4632, RIM8, RNA15, DST1, YGL041C, HOP2, CGR1, SCW11, CWH41, PGD1,
GET1, JAC1, BIL2, ERG4, PMC1, CDH1, ERP6, ERG26, CUL3, PRP18, ECT1, NMA2, SNU71, MSB2, VMA7, THG1, ERV1, POP6, IMO32, TIM21, RPL26B, YGR035C, CAX4, BUD9, RME1,
TAM41, TFC4, SCM4, YGR051C, LST7, ERG25, ADE6, YGR064W, GID10, ROM1, ENV11, UPF3, SMD1, PRP38, YGR079W, SLX9, GCD2, RPL11B, PDC6, UTP22, VAS1, ASK10, GTF1, NOP7, VMA21,
VOA1, CLB1, CLB6, CLD1, SHY1, SPT6, RPS23A, NUP57, COG2, PPT1, ASN2, UTP8, SYF2, FHN1, PEX4, CBF2, SKN1, ENP2, NAT2, CCM1, YGR151C, RSR1, YGR153W, MTR3, NSR1,
GTR2, YGR164W, TRS65, PEX35, MSM1, CBP4, ATF2, OKP1, QCR9, HGH1, HIP1, SKI6, YGR201C, PCT1, CIR1, SER2, ZPR1, SLI1, RPS0A, GPI1, MRPL9, AZR1, YGR226C, SMI1, BNS1,
PHB2, SPG1, YGR237C, SDA1, BRF1, NOP19, GCN5, ENO1, RAD2, MES1, YGR265W, YGR266W, YGR272C, RTT102, RNH70, CAB4, SCW4, PXR1, UPA1, ERV29, BIO2, MAL13, YGR291C, YHL049C, ARN2,
PXP3, DFP4, ECM34, ARN1, YHL037C, VMR1, OCA5, YHL026C, SNF6, NPR3, SPO11, OPI1, YHL017W, DUR3, RPS20, YLF2, OTU2, PRS3, ETP1, YAP3, STE20, LAG1, RPL14B, OSH7, QCR10,
TCD1, NEM1, GPA1, RPL27A, DIA4, VPS29, YSC83, RPS27B, MYO1, YHI9, ERC1, NEL1, RRF1, MSC7, VMA10, BCD1, DOG2, INM1, COX6, CIC1, CPR2, VMA22, RPP1, RRP3, SSF1,
HTD2, DYS1, RRP4, PCL5, ERG7, QNS1, YHR078W, IRE1, LAM4, LRP1, STE12, IPI1, RPF1, GAR1, YNG2, AHT1, GEP4, BIG1, KIC1, SBE22, TRR2, CDC12, UBA4, BZZ1, COX23,
ORC6, MSH1, ANS1, YHS7, WSS1, YCK1, RPC10, DCD1, CRP1, MRPL6, IMP3, SKG6, SPO12, LAM1, TDA11, PEX18, MPC2, THP2, MTG2, DBP8, NMD3, ROF1, PFS1, KOG1, ERG9,
EGD2, UTP9, RIX1, RPS4B, SET5, CRG1, YHR210C, YHR214W, IMD2, YHR218W, YIL168W, SOA1, YIL165C, NIT1, SUC2, SMU2, BNR1, COA1, SLN1, NDC80, SSL2, YIL141W, TPM2, OM45, FKH1,
RRT14, STH1, QDR2, QDR1, PRM5, NUP159, HOS4, HPM1, SEC24, SHQ1, YIL100W, FMC1, BMT5, LYS12, RSM25, UTP25, ICE2, AVT7, SDS3, CAB2, AIR1, THS1, SEC28, RPN2, HOP1,
PCI8, RPS24B, RNR3, FIS1, EFM4, YRB2, YIL058W, RPL34B, SYG1, MET30, AGE2, YKE4, TIM44, RPB3, HIS6, FAF1, RPL2B, BAR1, TIR3, EST3, FAA3, URM1, NAS2, EPS1, BET1,
SGN1, AIM21, DJP1, EGH1, MSL1, GAT4, MRS1, MND2, YVH1, DCG1, DAL3, MGA2, HYR1, YPS6, YIR042C, YIR043C, YJL220W, HXT9, REE1, YJL213W, CBP1, NUC1, LAA1, RCY1, ACO2,
PHO90, YJL193W, RPS14B, RPL39, BUD19, GON7, MNN11, PFD1, ATG27, TOH1, YJL169W, SET2, ERG20, YJL163C, PIR5, VPS35, INO1, YJL152W, RPA34, SFH5, RPB4, YUR1, TIF2, YJL135W, MRS3,
URA2, TRK1, PBS2, SPT10, MTC1, ALB1, RPE1, YJL120W, YJL118W, CCT7, UTP10, PRM10, YJL107C, IME2, PAM16, GSM1, GSH1, SAP185, PHS1, MRPL49, YJL028W, YJL027C, APS3, YJL022W, YJL017W,
VTC4, RPC17, NOP9, CCT8, CTK2, PRE3, MPP10, MRX12, SUI2, SPC1, CAL4, ILV3, ESS1, YJR018W, MDE1, HUL4, YJR038C, URB2, POL32, ISY1, BFA1, HIT1, YJR056C, RPA12, HAM1,
HOC1, AIM24, EAF6, EMC2, BUD4, FIP1, RPL43B, SFC1, JJJ3, VPS25, ECM27, CPA2, NNF1, RSM7, YJR114W, JHD2, ATP2, RPS5, YJR128W, STR2, NMD5, SGM1, MCM22, TIM8, IPA1,
YJR142W, HMS2, DAN1, DAN4, DAL5, THI11, HXT16, COS5, YKL223W, YKL222C, FRE2, COS9, SRY1, URA1, YRA2, DOA1, SAC1, TRP3, CBT1, LOS1, MNN4, YKT6, MIA40, MST1, CNB1,
HYM1, PXA2, MTR2, SPE1, LOT5, RPL17A, STE3, EBP2, YKL169C, KKQ8, MRP49, TPK3, RCN1, RPS27A, MCR1, AVT3, RPC25, SDH3, CTK1, OCT1, RCI50, RMA1, PMU1, RRN3, SRP21,
VPH2, YKL118W, SBA1, PRR1, KTI12, SLD2, YKL107W, AAT1, SEG2, UTP11, YJU2, MBR1, BUD2, CYT2, SRX1, RRP14, TEF4, SMY1, DHR2, AAN1, MUD2, FBA1, MPE1, TOA2, NUP120,
TMA19, LPX2, CSE4, DCW1, VPS24, AIM26, YKL033W-A, YKL031W, YKL030W, MAE1, TFA1, TCD2, PAN3, URA6, MAK11, SWD2, HCS1, CCE1, MRT4, RPL14A, AUR1, VPS1, YKR005C, FOX2, FPT1,
YKR012C, YPT52, MIC60, HEL1, YKR018C, IRS4, ALY1, RQT4, DBP7, RPC37, BCH2, SET3, YKR032W, YKR033C, DID2, CAF4, SPC34, GAP1, YKR040C, YKR041W, SHB17, UIP5, HFL1, DYN1, RHO4,
TRM2, GLG1, UTP30, LAS1, BET3, YKR070W, DRE2, SIS2, YKR073C, YKR075C, VPS501, MTD1, RPF2, NUP133, MRPL20, PRP16, OMA1, SRP40, MLP1, PCK1, UBP11, BAS1, SKG1, FLO10, VBA5,
YLL065W, GTT2, YLL059C, JLP1, YCT1, YLL054C, AQY2, LDB18, YBT1, ATG10, UBI4, YLL037W, PRP19, RIX7, IRC19, RRT7, SPA2, PUF3, YEH1, SOF1, DRS1, MMM1, SPO75, NOC3, CMS1,
THI73, SSL1, NSE1, PAM18, RLP24, TEN1, YLR012C, PPR1, BRE2, PML1, MEU1, YEH2, SDO1, SNF7, SED5, ADE16, RPL15A, YLR030W, YLR031W, RAD5, RSC58, MLH2, YLR036C, YLR041W, PDC1,
MLO50, FCF2, OSW2, FRS1, RPL22A, BMT6, SND2, PET309, MEF1, RGR1, RFU1, BUD20, FMP25, SIC1, GAL2, SRL2, EMP70, SMC4, ALT1, XDJ1, GEP5, GIS3, IOC2, KIN2, HRT3,
CHA4, ERG27, APC9, SEN2, YLR112W, AVL9, SRN2, YLR126C, DIP2, USB1, PDC5, TIS11, SLS1, RMP1, SMD3, ACS2, YLR162W, UPS2, YLR169W, CBF5, VTA1, YLR184W, RPL37A, EMG1, ATG26,
HCR1, NCW2, PWP1, NOP56, CLB4, CPR6, COA4, MSC3, RSA3, UTP13, IFH1, YLR225C, BUR2, YLR232W, EST1, TOP3, THI7, GPN3, CDD1, ERF2, RCK2, YEF3, SSP120, LCB5, VPS63,
YPT6, NEJ1, BOP2, MCM5, DBP9, YSH1, ECI1, GUF1, GCD7, CDA1, CDC25, MRPL15, SPH1, CDC3, CWC24, RPL38, REC102, JIP3, RPS25B, YLR334C, NUP2, RPP0, FKS1, RPL26A, KAP95,
BUD8, DCR2, NMD4, ROM2, ELO3, PSY3, IKI3, SWC7, ATP10, AFG2, BDF1, DUS3, YLR402W, GAG1, UTP21, INA1, YLR416C, VPS36, YLR419W, DCK1, SPP382, MAG2, YLR428C, SEN1, IMD3,
TSR2, SIR3, ECM7, LEU3, FMP27, NBP1, YLR458W, YLR460C, YLR462W, YML131W, TUB3, PHO84, YML122C, GTR1, NGL3, VAN1, DAT1, BUL2, YML108W, URA5, MDM1, NUP188, YML096W, UTP14, AIM33,
YML083C, YML082W, DUS1, FPR3, DAK1, POB3, TEM1, RPS1B, OGG1, HUG1, IMD4, SPC2, PRP39, RRN11, VPS71, USA1, RPS18B, NSE5, UNG1, CVM2, PSP2, PPZ1, TAF11, ERV25, ERG6,
AIM34, ANY1, CLU1, BUD22, SOK2, MAC1, CSI1, TAP42, FAR8, ARP9, SUB1, ARG80, MCM1, CSM3, FET3, RIM9, SOV1, UBX4, AVO2, NAT4, IRC21, SDD2, VPS20, SEC14, NAM7,
YMR086C-A, NPL6, AIP1, UTP15, CTF13, SNZ1, MUB1, YPK2, YKU80, ILV2, FOL3, YMR114C, MGR3, ASC1, YMR122C, PKR1, EPO1, STO1, ECM16, POM152, RRB1, GID8, RPL13B, TIF34, LDO45,
YIM1, NUP53, YMR155W, TPP1, ATG16, MSS11, PAH1, MME1, MLH1, CEP3, HOT1, ECM5, RGM1, RTP1, YMR187C, MRPS17, GCV2, SPG5, MRPL24, RPL36A, YMR194C-A, VTI1, RAD14, EFR3, CEF1,
SKY1, ESC1, MRE11, RRP5, RPS10B, FUS2, TRI1, RNH1, RNT1, ADG3, YMR254C, GFD1, TRM732, TIF11, SAP30, CUE1, YMR265C, PRP24, TMA23, RRN9, ZDS1, FCP1, PRM15, ATR2, CAT8,
GPI12, MRPL33, DSS1, HSH155, ABZ2, HAS1, HER2, DYN3, ADE4, ADH2, FKS3, YMR306C-A, NIP1, TGL3, PRE5, YMR316C-A, FET4, YMR321C, DDI2, SNO2, AAD14, FIG4, PHA2, ATP11, EMW1,
RFA2, ZIM17, KRI1, RPS19B, TRF5, MRX6, RIM21, MSB3, PUS4, RFC3, CUS2, MRPL10, WSC2, POP3, CAF120, YNL276C, TOF1, BNI1, BSC4, POL2, FOL1, GIS2, RTC4, TEX1, RAD50,
MPA43, RPA49, CRS1, VPS75, CWC25, SUI1, LAP3, KEX2, SIN4, YNL234W, BNI4, CSL4, URE2, JJJ1, YNL226W, ATG4, POP1, ADE12, ALG9, MGS1, PPN2, IES2, RRG9, SSB2, RTT106,
YNL205C, SPS18, PSY2, CHS1, KAR1, SWT21, UBP10, MRPL19, IPI3, PBR1, RPS3, MRPL22, TDA7, NOP13, MDG1, APC1, SKO1, BNI5, YNL165W, IBD2, RIA1, RPL42A, CBK1, PGA1, GIM3,
RPC31, PGA2, ALF1, AAH1, FYV6, FAR11, MRP35, TOM70, DCP2, RPC19, DBP2, NOP15, YNL109W, YAF9, POL1, RPS7B, YNL095C, YPT53, RHO2, YNL089C, SWS2, TPM1, IMP4, RPL16B, FKH2,
AQR1, YDJ1, GCD10, NOP2, ARP5, YNL058C, OCA2, VAC7, COX5A, COG5, SNI445, COG6, BDP1, GPI15, SIW14, HHT2, CRZ1, EFM6, FAP1, HDA1, YNL018C, YNL017C, HEF3, IDP3, ASI3,
MRP7, HRB1, PET8, DOM34, RPC34, SWM2, LRO1, NRM1, CSE2, PRP2, URK1, TIM23, RCF2, ARE2, YNR021W, MRPL50, MPP6, BUD17, ZNG1, HUB1, ABZ1, DBP6, FPK1, LYS9, BRE5,
NOG2, ESF2, BIO4, BIO3, FRE4, YNR064C, YNR065C, YNR066C, DSE4, PDR18, AIF1, COS10, YNR077C, AAD15, BDS1, ENB1, DCP1, CTR9, NOP8, RRP40, PPM2, ARG8, BSC6, YOL134C, HRT1,
ALR1, TRM13, TRM11, HRP1, SMF1, RPS19A, RPL18A, ZEO1, INO4, YOL107W, SDD3, WRS1, RFC4, TRM10, YPQ1, SPO21, MSH2, MPD2, ADH1, ATG34, IRA2, REX4, AVO1, BRX1, MDM20,
NBA1, HST1, RTG1, APM4, PSH1, YOL050C, GSH2, NOP12, RPP2A, YOL036W, YOL035C, SIL1, YOL029C, YAP7, MDM38, TSR4, DIS3, TAT2, TLG2, CMK2, PLB3, RCL1, TOP1, RRP6, YSP3,
UTP23, DNL4, TSR3, SGT2, TIR4, AUS1, YOR012W, RTS1, ERP4, CIN5, HMS1, HIR2, GLO4, CUE5, IRC23, ETT1, NOB1, LPL1, CYT1, NRT1, YOR072W, SGO1, SKI7, RTS2, BUD21,
WHI5, OST3, YVC1, VPS21, PTC5, TMA46, ARF3, RKI1, NUP1, CRC1, RAS1, YOR102W, PIN2, YOR105W, VAM3, RGS2, LEU9, YOR111W, CIM1, TRS33, RPT5, RIO1, LEO1, UBP2, IAH1,
ADE2, AFI1, YOR131C, VPS17, EFT1, BAG7, ARP8, PNO1, YOR146W, MDM32, SPP2, MRPL23, RPB2, PDR5, ISN1, MTR10, DDP1, GET4, SEY1, SWT1, YOR170W, DCS2, MED4, ALE1, DCI1,
FYV12, SER1, SPR1, THI72, PEX27, TOA1, BFR1, YOR200W, MRM1, HIS3, DED1, GEP3, NOC2, PTP2, STE4, SAS5, SPR2, AIM41, RUD3, RFC1, YOR218C, ODC2, YOR225W, ISU2, MCP1,
WTM1, MKK1, MGE1, KIN4, IRC13, DFR1, YOR238W, ABP140, MET7, PUS7, ESA1, ENV9, TMA16, NAT5, TRE2, HNT3, RPN8, GPN2, DSE3, PAC1, VPH1, YTM1, MOD5, CAF20, YOR277C,
HEM4, PLP2, YOR283W, YPK9, RPS10A, RRS1, UAF30, YOR296W, BUD7, RAX1, ISW2, BIL1, RRG7, MCH5, SLY41, SNU66, YOR309C, NOP58, YOR314W, SFG1, FAA1, HSH49, GNT1, FRT1, YOR325W,
SNC2, PDR10, MIP1, YOR333C, MRS2, ALA1, TEA1, YOR338W, RPA43, RPA190, YOR342C, YOR343C, YOR345C, PYK2, MNE1, MSC6, CIR2, HAP5, VTS1, PDE2, PRT1, YOR364W, RAD17, RPS12, MRS6,
NUD1, ATF1, AMF1, YOR379C, RDR1, FIT2, YOR387C, FDH1, YOR389W, ERR2, YPL277C, SAM4, PBI1, ACM1, DIM1, DIP5, CUB1, YPL257W, BBP1, HFI1, RBD2, YPL245W, YPL238C, SUI3, RVB2,
CET1, ALG5, NEW1, RPL1A, SAR1, BMS1, LEA1, PUS1, NIP7, SRP72, IPL1, TYW1, AFT2, ETL1, YPL197C, DDC1, MIY2, MF(ALPHA)1, RTT10, CTI6, CBC2, OYE3, REV3, ATG29, SET6,
YPL162C, CDC60, PET20, TGS1, KIP2, PEP4, RAD53, PRP46, PXA1, NOP53, FRK1, MKK2, GIP3, COX11, SPO19, TBF1, NAN1, KAP120, TFB2, DBP1, IDI1, BEM3, PEX25, CAR1, GDE1,
ELP4, MGR2, MSY1, NOG1, SSU1, RPS6A, ELP3, SEN54, MOT1, RPS9A, ATP4, YPL077C, YTA6, MUK1, BTS1, MFM1, GRX5, LGE1, KTR6, OAZ1, ARL3, MNN9, CAM1, ELC1, VPS16,
NOP4, SSN3, PMA2, YPL035C, YFS1, SRL4, SVL3, TRM44, MET12, RAD1, ECM23, CTF19, MRPS16, RRP12, TAF3, RQC2, HAT1, CIT3, TIF6, DSS4, MCM4, ATP20, EAF3, YME1, APL4,
NTO1, YPR044C, THP3, MCM16, YPR053C, SMK1, BRR1, ARO7, YPR063C, YPR064W, ISA2, SPE3, MED1, YPR071W, NOT5, LTP1, OPY2, YPR076W, YPR084W, SUA7, VPS69, SRP54, YPR089W, LEC1, SNT309,
COG4, GLD1, RPC40, MRD1, PIS1, RRG8, CLB2, YLH47, SCD6, NAT3, SPN1, MSS18, CTF4, RRP9, RRP15, NOC4, ASN1, YPR146C, YPR148C, URN1, TIF3, MET16, YPR170C, VPS4, CSA1,
BET2, YPR177C, AOS1, PZF1, RPO26, RPC82, AQY1, ARR1, ARR2, ARR3, YPR202W, YPR203W, CNE1, PEX22, OAF1, BOL3, GCV3, CDC19, YAL037W, RBG1, FUN12, POP5, GIP4, SAW1, MAK16,
LTE1, ATS1, FUN30, TPD3, NTG1, SWC3, MDM10, SPO7, SWD1, SEN34, ADE1, DFP1, UIP3, KTD1, SWH1, OSH1, FLO1, YAR053W, YAR060C, YAR069C, IMD1, YBL111C, MIX23, SRO77, RTG3,
YBL100C, ATP1, BRN1, YBL096C, MRX3, YBL094C, MRP21, ALG3, YBL081W, PET112, SSA3, YBL070C, AST1, UBP13, SKT5, YEL1, SHP1, PTH2, PTC3, TOD6, YBL053W, SAS3, MOH1, PSY4, PRE7,
ERD2, URA7, YBL036C, SHE1, YBL028C, RPL19B, RRN10, NCL1, HAP3, FMT1, ALK2, UTP20, HTA2, NTH2, RER2, COQ1, UGA2, DSF2, HHF1, YBR012C, YBR013C, GRX7, GAL7, GAL10, GAL1,
OLA1, YBR032W, EDS1, HMT1, ATP3, FIG1, FAT1, TCM62, GIP1, RPS11B, REG2, YBR051W, YBR053C, YRO2, MRX18, UBP14, ORC2, TRM7, YBR062C, ECM2, BAP2, TAT1, PFF1, ECM8, ECM33,
MIS1, RPL19A, AAC3, KHA1, SIP4, TRL1, YJL086C, EXO70, SCP160, PRY3, SMC3, PSF2, ARG2, UTP18, NUP82, BNA3, BIT61, MTR4, CHM7, YJL043W, LOH1, SNX4, KAR2, HCA4, YJL032W,
BET4, YKR104W, SDC25, YBR219C, YCL074W, YCL075W, YDR034C-D, YDR098C-B, CSH1, YDR316W-B, LYS20, YER160C, IMP21, YER138C, YER137C-A, YFL002W-A, YGR161C-D, YGR027W-B, YGR038C-B, YGR161C-C, YHL009W-B, YHL009W-A, YIL080W, YJR027W, YJL113W,
YJL114W, YLR157C-B, LYS21, YLR035C-A, YLR227W-B, YML045W, YML039W, YML040W, YNL284C-B, YOL103W-B, YOR343W-B, YPL257W-B, YPL060C-A, YPR137C-B, YBL101W-B, YBR012W-B, YDR261C-D, YDR261W-B, YGR161W-A, YHR214C-B, YJR029W, YLR410W-B, YNL054W-B, YPR158W-B

Microarray analysis - WT vs TF Deletion (indirect evidence; Reimand 2010, PMID 20385592). Strain BY4741; S288C; R1158. Condition: Standard YPD conditions Dataset ewxtracted from The Longhorn Array Database (LAD). Transcription factor gene deletion. Genes positively regulated (32):
PAU8, SED1, HMO1, EXG2, YFR006W, YGR137W, CYS4, GRE3, PAU1, YNK1, PTR2, ICT1, ERG27, YLR101C, YLR179C, YLR269C, YLR294C, YPT7, HFD1, DDR48, YMR173W-A, GAD1, SCS7, DSK2, YMR294W-A,
TOS6, COG5, PAU6, TIR4, SAM3, MET31, SWI1

Systematic name: YPL038W
Product: Met31p
